The Apoptosis-inducing Factor, Mitochondria-associated 1 (AIFM1) Family (TC 9.B.469)

Transporter Classification Database family. Class 9: Incompletely Characterized Transport Systems; subclass 9.B: Putative transport proteins.

The Apoptosis-inducing Factor, Mitochondria-associated 1 (AIFM1) Family It functions both as an NADH oxidoreductase and a regulator of apoptosis (Ghezzi et al. 2010). In response to apoptotic stimuli, it is released from the mitochondrion intermembrane space into the cytosol and to the nucleus, where it functions as a proapoptotic factor in a caspase-independent pathway.